RHEA:22220: ent-kaurene synthase

Enzyme classification: EC 4.2.3.19, ent-kaurene synthase
Equation: ent-copalyl diphosphate = ent-kaur-16-ene + diphosphate
Participants:
- ent-copalyl diphosphate [5β,9α,10α-labda-8(20),13-dien-15-yl diphosphate(3−)]: CHEBI:58553; formula C20H33O7P2, charge -3; SMILES C=C1CC[C@@H]2C(C)(C)CCC[C@@]2(C)[C@@H]1CC/C(C)=C/COP(=O)([O-])OP(=O)([O-])[O-]
- ent-kaur-16-ene [ent-kaurene]: CHEBI:15415; formula C20H32, charge 0; SMILES C=C1C[C@@]23CC[C@@H]4C(C)(C)CCC[C@@]4(C)[C@@H]2CC[C@@H]1C3
- diphosphate [diphosphate(3−)]: CHEBI:33019; formula HO7P2, charge -3; SMILES O=P([O-])([O-])OP(=O)([O-])O
Reaction SMILES (left to right): [H][C@]12CCC(=C)[C@@H](CC/C(C)=C/COP(=O)([O-])OP(=O)([O-])[O-])[C@]1(C)CCCC2(C)C>>[H][C@@]12CC[C@@H]3C[C@@]1(CC[C@]1([H])C(C)(C)CCC[C@@]21C)CC3=C.O=P([O-])([O-])OP(=O)([O-])O
Status: approved, chemically balanced.
Gene Ontology function: GO:0009899 ent-kaurene synthase activity
Cross-references: MetaCyc 4.2.3.19-RXN; KEGG R05092

Enzymes curated in Swiss-Prot (19 proteins, 15 organisms):
- Arabidopsis thaliana (Mouse-ear cress): GA2, Ent-kaur-16-ene synthase, chloroplastic (Q9SAK2; physiological direction left-to-right; experimental; PMID:17456599, PMID:9536043)
- Gibberella fujikuroi (strain CBS 195.34 / IMI 58289 / NRRL A-6831) (Bakanae and foot rot disease fungus) (Fusarium fujikuroi): CPS/KS, Bifunctional ent-kaurene synthase (S0EA85; experimental; PMID:10803977)
- Isodon eriocalyx (Plectranthus eriocalyx): KS1, Ent-kaurene synthase 1, chloroplastic (A0A3G1QTS7; physiological direction left-to-right; experimental; PMID:30496917)
- Isodon rubescens (Rabdosia rubescens): KSL5, Ent-kaurene synthase 5, chloroplastic (A0A1Z3GC64; physiological direction left-to-right; experimental; PMID:28381502)
- Marrubium vulgare (White horehound): EKS, Ent-kaurene synthase, chloroplastic (A0A075FBT3; physiological direction left-to-right; experimental; PMID:24990389)
- Oryza sativa subsp. japonica (Rice): KSL2, Ent-beyerene synthase KSL2, chloroplastic (Q0JA81; physiological direction left-to-right; experimental; PMID:25824047); KS1, Ent-kaur-16-ene synthase, chloroplastic (Q0JA82; experimental; PMID:17456599)
- Physcomitrium patens (Spreading-leaved earth moss) (Physcomitrella patens): CPS/KS, Ent-kaurene synthase CPS/KS, chloroplastic (A5A8G0; physiological direction left-to-right; experimental; PMID:17064690, PMID:26248039)
- Ricinus communis (Castor bean): KSL2, Ent-trachylobane synthase KSL2, chloroplastic (B9SIM2; physiological direction left-to-right; experimental; PMID:24810014); KSL4, Ent-beyerene synthase KSL4, chloroplastic (B9SIM3; physiological direction left-to-right; experimental; PMID:24810014); KS1, Ent-kaurene synthase-like 1 (B9T625; physiological direction left-to-right; experimental; PMID:24810014)
- Salvia miltiorrhiza (Chinese sage): KS, Ent-kaur-16-ene synthase, chloroplastic (A0A0U4CDK4; physiological direction left-to-right; experimental; PMID:26971881)
- Stevia rebaudiana (Stevia) (Eupatorium rebaudianum): KS1-1, Ent-kaurene synthase 1, chloroplastic (Q9XEH9; physiological direction left-to-right; experimental; PMID:10504563); KS22-1, Ent-kaurene synthase 2, chloroplastic (Q9XEI0; physiological direction left-to-right; experimental; PMID:10504563)
- Vitex agnus-castus (Chaste tree): TPS4, Ent-kaurene synthase TSP4, chloroplastic (A0A2K9RFY0; physiological direction left-to-right; experimental; PMID:29315936)
- Zea mays (Maize): TPS1, Acyclic sesquiterpene synthase (Q84ZW8; physiological direction left-to-right; experimental; PMID:26620527)
- Cucurbita maxima (Pumpkin) (Winter squash): Ent-kaur-16-ene synthase, chloroplastic (Q39548)
- Fusarium fujikuroi (Bakanae and foot rot disease fungus) (Gibberella fujikuroi): cps, Ent-kaur-16-ene synthase (Q9UVY5)
- Phaeosphaeria sp. (strain L487): Ent-kaur-16-ene synthase (O13284)

Literature: PMID:8621577, PMID:8771778, PMID:29315936, PMID:10803977, PMID:9268298
